GRK2: pathway-derived functional interactions
Reactome functional interaction network. Organism: Homo sapiens.

GRK2 acts on [activation, catalysis, same complex, shared input] ADRB2.
GRK2 acts on [activation, same complex, shared input] SMO.
GRK2 acts on [activation] ADRA1B, AGTR2, CCL11, CCL4, CCR3, CCR5, CHRM1, CXCL12, CXCL8, CXCR1, CXCR4, EDN1, F2, FLJ00404, GNG2, GNGT1, HDAC5, HTR2C, P2RY2, PTGER1, TBXA2R.
GRK2 acts on [catalysis, same complex] DRD2.
GRK2 acts on [catalysis] ADORA3, ADRA2B, ADRA2C, ADRB1, ADRB3, AVP, AVPR2, CHRM2, CHRM4, DRD4, GRM2, GRM3, GRM4, GRM6, GRM7, GRM8, HRH2, HTR1A, HTR1B, HTR1D, HTR1E, HTR1F, HTR4, HTR5A, HTR6, HTR7, OPRD1, OPRK1, OPRL1, OPRM1, SNCA, SSTR1, SSTR2, SSTR3, SSTR4, SSTR5.
GRK2 acts on and is acted on by [activation, catalysis] GNB1.
GRK2 is acted on by [catalysis] GNB2, GNB3, GNB4, GNB5, GNG10, GNG11, GNG3, GNG4, GNG7, GNG8, GNGT2.
GRK2 is acted on by [expression control] CTCF.
GRK2 is functionally linked, without direction, to [catalysis, inhibition] PRKCA, PRKCD, PRKCG.
GRK2 is functionally linked, without direction, to [same complex, same reaction] CALM3.
GRK2 is functionally linked, without direction, to [same complex, shared input] CSNK1A1, GNA11, GNA14, GNA15, GNAQ.
GRK2 is functionally linked, without direction, to [same complex] NCS1.